NRIP1: innate immunity interactions
Curated in InnateDB. Organism: Homo sapiens.

VDR physically associates with NRIP1 (physical association). two hybrid, PMID 15604093